# GCC2
Type: protein
Organism: Homo sapiens
Identifier: Q8IWJ2
Protein name: GRIP and coiled-coil domain-containing protein 2

Targets:
GCC2 up-regulates the activity of IGF2R by relocalization. PMID 18195106
GCC2 up-regulates the activity of M6PR by relocalization. PMID 18195106